# Rnase/Mrp complex

Organism: Homo sapiens
Source: CORUM
Cell line: in vitro
Purification: pull down
Reference: PMID 15096576

RNase MRP is involved in the processing of pre-rRNA and the generation of RNA primers for mitochondrial DNA replication.

Subunits (10):
- POP1 (POP1 ribonuclease P/MRP subunit): Ribonucleases P/MRP protein subunit POP1
- POP4 (POP4 ribonuclease P/MRP subunit): Ribonuclease P protein subunit p29
- POP5 (POP5 ribonuclease P/MRP subunit): Ribonuclease P/MRP protein subunit POP5
- POP7 (POP7 ribonuclease P/MRP subunit): Ribonuclease P protein subunit p20
- RPP14 (ribonuclease P/MRP subunit p14): Ribonuclease P protein subunit p14
- RPP21 (ribonuclease P subunit p21): Ribonuclease P protein subunit p21
- RPP25 (ribonuclease P/MRP subunit p25): Ribonuclease P protein subunit p25
- RPP30 (ribonuclease P/MRP subunit p30): Ribonuclease P protein subunit p30
- RPP38 (ribonuclease P/MRP subunit p38): Ribonuclease P protein subunit p38
- RPP40 (ribonuclease P/MRP subunit p40): Ribonuclease P protein subunit p40

Functions: RNA binding; nucleus; rRNA processing; RNA catabolic process
